Regulatory relationships between miRNAs and MMP-2 in breast cancer progression
Examining the Role of Matrix Metalloproteinase-2 and MicroRNAs Regulation in Breast Cancer. Elmira Aboutalebi Vand Beilankouhi, et al. Breast J. 2025;2025(NA). PMC12681407, F1

Regulatory relationships between miRNAs and MMP-2 in breast cancer progression. ECM degradation is essential for blood vessel formation and proliferation, and MMP-2 can process various ECM components, including type I collagen, to aid in these processes. The diagnostic potential of miR-29a, miR-335, and MMP-2 was evaluated, and their correlation was shown to be more effective than traditional biomarkers such as CEA and CA 15.3. Furthermore, miR-616 increased BC cell proliferation and migration by directly affecting the tissue inhibitor TIMP2, suggesting that the miR-616/TIMP2/MMP pathway could serve as a novel therapeutic target. The oncoprotein c-Met was identified as a target of miR-340 in human BC cell lines, which promotes cell migration by regulating the expression of MMP-2 and MMP-9. Consequently, decreased expression of miR-340 was associated with higher-grade cancers. In metastatic tumors, the levels of cell division control protein 42 (Cdc42), MMP-2, and MMP-9 were lower, while miR-206 may reduce the invasion and migration of MDA-MB-231 cells, in part by managing the remodeling of the actin cytoskeleton. In addition, miR-106b can inhibit cell proliferation and migration by reducing MMP-2, which inactivates ERK and increases osteoblast activity through the miR-106b/MMP-2/ERK pathway, potentially leading to bone metastasis in BC. Breast cancer: BC; TAM: tumor-associated macrophage; matrix metalloproteinase-2: MMP-2. Control protein 42: Cdc42; TIMP metallopeptidase inhibitor 2: TIMP2; extracellular signal-regulated kinase: ERK1

Candidate Homo sapiens genes, from OCR of the figure and alias matching: LOX, TAM, MIR616, TIMP2, CDC42
